Regulon: LiuR regulon
Species: Jannaschia sp. CCS1
Database: RegPrecise 3
Biological process: Branched-chain amino acid degradation
Regulator family: MerR
Regulator locus tag: Jann_2969
Regulog: LiuR - Rhodobacterales
Regulator type: Transcription factor
Regulation mode: repressor
Size: 9 genes in 1 operons
Method: comparative genomics reconstruction; positions are relative to the first gene's start codon

Regulated operons:
Operon liuR-acdH-Jann_2971-Jann_2972-PF04828-Jann_2974-acdA-Jann_2976-acdB
  Site: AATTACGTAAACGTCATC at -93 (score 5.2)
  liuR (Jann_2969): Predicted transcriptional regulator LiuR of leucine degradation pathway, MerR family
  acdH (Jann_2970): Acyl-CoA dehydrogenase (EC 1.3.99.3)
  Jann_2971: hypothetical protein
  Jann_2972: hypothetical protein
  PF04828 (Jann_2973): Glutathione S-transferase, unnamed subgroup (EC 2.5.1.18)
  Jann_2974: hypothetical protein
  acdA (Jann_2975): 3-ketoacyl-CoA thiolase (EC 2.3.1.16) @ Acetyl-CoA acetyltransferase (EC 2.3.1.9)
  Jann_2976: hypothetical protein
  acdB (Jann_2977): Enoyl-CoA hydratase [isoleucine degradation] (EC 4.2.1.17) / 3-hydroxyacyl-CoA dehydrogenase (EC 1.1.1.35) / 3-hydroxybutyryl-CoA epimerase (EC 5.1.2.3)
